# (Gal)1 (GalNAc)1 (GlcN)1 (Man)3 (EtN)2 (P)2 (protein)1 (Ino-P)1
KEGG glycan G13351

Properties:
- Composition: (Gal)1 (GalNAc)1 (GlcN)1 (Man)3 (EtN)2 (P)2 (protein)1 (Ino-P)1

Reactions:
- UDP-D-galactose + G13350 <=> UDP + G13351 (R13391, EC 2.4.1.62)
- CMP-N-acetylneuraminate + G13351 <=> CMP + G13352 (R13392)

Pathways:
- Glycosylphosphatidylinositol (GPI)-anchor biosynthesis (map00563)
- Metabolic pathways (map01100)

References:
- Wang Y et al. Cross-talks of glycosylphosphatidylinositol biosynthesis with glycosphingolipid  biosynthesis and ER-associated degradation. Nat Commun 11:860 (2020) PMID:32054864
